Reaction catalysed:
- guanidinoacetate + ATP = phosphoguanidinoacetate + ADP + H(+)
Rhea reactions: guanidinoacetate + ATP = phosphoguanidinoacetate + ADP + H(+) (RHEA:14145)

Swiss-Prot proteins (1 in 1 organisms):
- Hediste diversicolor (Sandworm) (Nereis diversicolor): P51546

This is EC 2.7.3.1, guanidinoacetate kinase.
Other names: glycocyamine kinase
Class: Transferases (EC 2.-.-.-) > Transferring phosphorus-containing groups (EC 2.7.-.-) > Phosphotransferases with a nitrogenous group as acceptor (EC 2.7.3.-)
